benserazide, levodopa drug combination
Mus musculus, Comparative Toxicogenomics Database, MeSH C005177

Interactions in context:
- benserazide, levodopa drug combination inhibits the reaction [1-Methyl-4-phenyl-1,2,3,6-tetrahydropyridine results in increased expression of AIF1 protein] (PMID 28185818)
- benserazide, levodopa drug combination inhibits the reaction [1-Methyl-4-phenyl-1,2,3,6-tetrahydropyridine results in increased expression of BAX protein] (PMID 28185818)
- benserazide, levodopa drug combination inhibits the reaction [1-Methyl-4-phenyl-1,2,3,6-tetrahydropyridine results in decreased expression of BCL2 protein] (PMID 28185818)
- CNR1 affects the susceptibility to benserazide, levodopa drug combination (PMID 19419794)
- benserazide, levodopa drug combination inhibits the reaction [1-Methyl-4-phenyl-1,2,3,6-tetrahydropyridine results in increased expression of GFAP protein] (PMID 28185818)
- [benserazide, levodopa drug combination co-treated with Oxidopamine] results in increased phosphorylation of GRM1 protein (PMID 17596448)
- benserazide, levodopa drug combination inhibits the reaction [1-Methyl-4-phenyl-1,2,3,6-tetrahydropyridine results in increased expression of IL1B protein] (PMID 28185818)
- [benserazide, levodopa drug combination co-treated with Oxidopamine] results in increased phosphorylation of MAPK1 protein (PMID 17596448)
- SL 327 inhibits the reaction [[benserazide, levodopa drug combination co-treated with Oxidopamine] results in increased phosphorylation of MAPK1 protein] (PMID 17596448)
- [benserazide, levodopa drug combination co-treated with Oxidopamine] results in increased phosphorylation of MAPK3 protein (PMID 17596448)
- SL 327 inhibits the reaction [[benserazide, levodopa drug combination co-treated with Oxidopamine] results in increased phosphorylation of MAPK3 protein] (PMID 17596448)
- benserazide, levodopa drug combination inhibits the reaction [1-Methyl-4-phenyl-1,2,3,6-tetrahydropyridine results in increased expression of NOS2 protein] (PMID 28185818)
- [benserazide, levodopa drug combination co-treated with Oxidopamine] results in increased phosphorylation of PPP1R1B protein (PMID 17596448)
- PPP1R1B affects the susceptibility to benserazide, levodopa drug combination (PMID 17596448)
- RGS9 affects the susceptibility to benserazide, levodopa drug combination (PMID 18160641)
- [benserazide, levodopa drug combination co-treated with Oxidopamine] results in increased phosphorylation of RPS6KA5 protein (PMID 17596448)
- SL 327 inhibits the reaction [[benserazide, levodopa drug combination co-treated with Oxidopamine] results in increased phosphorylation of RPS6KA5 protein] (PMID 17596448)
- benserazide, levodopa drug combination inhibits the reaction [1-Methyl-4-phenyl-1,2,3,6-tetrahydropyridine results in decreased expression of TH mRNA] (PMID 28185818)
- benserazide, levodopa drug combination inhibits the reaction [1-Methyl-4-phenyl-1,2,3,6-tetrahydropyridine results in decreased expression of TH protein] (PMID 28185818)

Effects on cell and tissue processes:
- benserazide, levodopa drug combination inhibits the reaction [1-Methyl-4-phenyl-1,2,3,6-tetrahydropyridine results in increased positive regulation of neuron death], in Pars Compacta, Dopaminergic Neurons (PMID 28185818)
- benserazide, levodopa drug combination inhibits the reaction [1-Methyl-4-phenyl-1,2,3,6-tetrahydropyridine results in increased positive regulation of neuron death], in Substantia Nigra, Dopaminergic Neurons (PMID 31381935)
